Inorganic Ion Transport and Metabolism in an organism that the file does not name
Subsystem of OptFlux repository model iCyn731, a genome-scale metabolic model of an organism that the file does not name. It holds 1 reaction.
The model file names no subsystems; reactions are grouped by the subsystem or pathway that their identifiers have in BiGG, VMH, KEGG or MetaCyc, so a group may be only a fragment of its pathway.

1. O2 transport via diffusion (O2tpp)
   O2 [periplasm] ⇌ O2 [cytosol]